Arpc2 (MGI:MGI:1923959)
Organism: Mus musculus
Type: Gene Ontology causal activity model

Annotated activities:
- Arpc2 acts causally upstream of or within positive regulation of substrate adhesion-dependent cell spreading [PMID 22689987]
- Arpc2 acts causally upstream of or within positive regulation of actin filament polymerization [PMID 18836449]
- Arpc2 has protein binding; input Coro1a [PMID 18836449]
- Arpc2 has protein binding; input Coro1b [PMID 18836449]
- Arpc2 has protein binding; input Plekho1 [PMID 22553210]
Other statements:
- Arpc2 (located in cell leading edge (part of T cell)) [PMID 18836449]
- Arpc2 (located in endosome) [PMID 22689987]
- Arpc2 (located in focal adhesion) [PMID 12473693]
- Arpc2 (located in muscle cell projection membrane) [PMID 22553210]
- Arpc2 (located in plasma membrane) [PMID 22689987]
- Arpc2 (part of Arp2/3 protein complex) [PMID 12473693]